PDZRN3 (Homo sapiens): relations recorded in Comparative Toxicogenomics Database
Pathway Commons computed the links between genes from records about chemicals. Many just mean that two genes share a chemical or a treatment in the cited papers.

PDZRN3 has its expression controlled by INS [PMID 28628672]; NOG [PMID 27188386].
PDZRN3 is affected by 17beta-hydroxy-5alpha-androstan-3-one [PMID 29581250]; 3-isobutyl-1-methyl-7H-xanthine [PMID 28628672]; 8-Br-cAMP [PMID 22079614]; CGP 52608 [PMID 28238834]; FR900359 [PMID 37730182]; Securinine [PMID 32662633]; aflatoxin B1 [PMID 30157460]; all-trans-retinoic acid [PMID 21934132, 23724009]; arsenite(3-) [PMID 23974009]; atrazine [PMID 22378314, 36841081]; benzo[a]pyrene [PMID 27901495]; benzo[e]pyrene [PMID 30157460]; bisphenol A [PMID 28628672, 29275510, 30951980, 31601247, 34585602]; calcitriol [PMID 26485663]; dexamethasone [PMID 28628672]; dorsomorphin [PMID 27188386]; fulvestrant [PMID 31601247]; haloperidol [PMID 34122009]; hydrogen peroxide [PMID 20044591]; indometacin [PMID 28628672]; methapyrilene [PMID 30157460]; methylmercury chloride [PMID 23179753, 26272509, 27188386, 34089799]; sodium arsenite [PMID 28589171]; temozolomide [PMID 31758290]; testosterone [PMID 33359661].
PDZRN3 is affected by trichostatin A [PMID 24935251, 26272509, 27188386]; urethane [PMID 28818685]; valproic acid [PMID 25979313].
PDZRN3 is in a complex with RORA.